Pathway figure: Schematic molecular mechanisms of EGCG and curcumin activity
Paper: ErbB Proteins as Molecular Target of Dietary Phytochemicals in Malignant Diseases. Alexandru Filippi, et al. J Oncol. 2017;2017:1532534. PMC5327764, F2
Possible Mus musculus genes, matched automatically to the figure's text: Erbb2, ras, Stat3, Mtor

Caption: Schematic molecular mechanisms of EGCG and curcumin activity. EGCG was shown to inhibit cell growth in NF639 breast cancer [], in BT-74 breast cancer, and in YCU-H891 head and neck squamous carcinoma cell lines with ErbB2 overexpression []; downregulate the phosphorylation of ErbB proteins in A-4311 epidermoid carcinoma cell line [], in colon cancer cells, in head and neck squamous cancer cells [, , ], in BT-74 breast cancer, and in YCU-H891 head and neck squamous carcinoma cell lines []; and reduce the activity of downstream MAPK cascade [], PI3K/Akt/mTOR pathway in pancreatic cancer cells [, ], and JAK/STAT3 pathway in pancreatic cancer cells with ErbB expression []. In cancer cells with ErbB protein expression, curcumin was able to inhibit the phosphorylation of ErbB2 in breast cancer cells [], downregulate ErbB2 by ubiquitination in SK-BR3 breast cancer cells and COS-7 fibroblast transfected with ErbB2 [], inhibit tumor proliferation and induce apoptosis in Ntera-2 human malignant testicular cell line [], modulate the activity of STAT [, ], and inhibit the phosphorylation of Akt and MAPK in BT-474 and SK-BR-3 breast cancer cell lines [].
